Relations of Homo sapiens NEUROD1 in Comparative Toxicogenomics Database, through Pathway Commons
This database curates links between chemicals and genes. Its gene-to-gene pairs are inferred by rule, often only because both genes are linked to the same chemical, so the cited papers may not show a direct effect.

NEUROD1 has its expression controlled by NOG [PMID 27188386].
NEUROD1 is affected by 5-fluorouracil [PMID 16584549]; Arsenic [PMID 24675094]; CGP 52608 [PMID 28238834]; aflatoxin B1 [PMID 22100608, 27153756]; all-trans-retinoic acid [PMID 18599177, 34742744]; arsenite(3-) [PMID 23974009]; benzo[a]pyrene [PMID 27901495]; carbamazepine [PMID 25979313]; deguelin [PMID 33512557]; dorsomorphin [PMID 27188386]; methylmercury chloride [PMID 23179753, 23203475, 26272509, 27188386, 28001369]; methylmercury compound [PMID 19150642]; poly(ethylene) [PMID 23203475]; rotenone [PMID 33512557]; valproic acid [PMID 15901671, 23179753, 25979313].
NEUROD1 is in a complex with RORA.